Automatic matches of the figure's words to Homo sapiens gene names (unchecked): SLC6A11, HSPD1, PRPF6

Caption: A. MaxiK channel is present in mitochondria of cardiac and neuronal cells. However, its mechanism of translocation to mitochondria is not known. A hypothetical pathway is shown where TOM and TIM facilitate translocation of MaxiK channel to mitochondria. Since HSP60 immunoprecipitates with MaxiK channel, interacts with MaxiK channel in HEK293T and colocalizes with MaxiK channel in hippocampal primary neurons, it could be facilitating the refolding of MaxiK channel in the mitochondria. B. The interaction of MaxiK channel and GAT3 may indicate that MaxiK channel could be directly involved in GABAergic signaling. MaxiK channel and GAT3 are present in glia and their interaction could be playing a direct role in neuronal signaling.
Paper: MaxiK Channel Interactome Reveals its Interaction with GABA Transporter 3 and Heat Shock Protein 60 in the Mammalian Brain. Harpreet Singh, et al. Neuroscience. ;317:76-107. PMC4737998, F6
Pathway figure: MaxiK Channel Interactome Reveals its Interaction with GABA Transporter 3 and Heat Shock Protein 60 in the Mammalian Brain
